# (1'S,5'S)-Averufin + NADPH + H+ + Oxygen <=> 1'-Hydroxyversicolorone + NADP+ + H2O
KEGG reaction R10476

Equation
(1'S,5'S)-Averufin + NADPH + H+ + Oxygen <=> 1'-Hydroxyversicolorone + NADP+ + H2O

Compounds
  H2O (C00001, H2O)
  NADPH (C00005, C21H30N7O17P3)
  NADP+ (C00006, C21H29N7O17P3)
  Oxygen (C00007, O2)
  H+ (C00080, H)
  1'-Hydroxyversicolorone (C20503, C20H16O8)
  (1'S,5'S)-Averufin (C20574, C20H16O7)

Substrate-product pairs
  NADPH / NADP+ (RC00001)
  1'-Hydroxyversicolorone / (1'S,5'S)-Averufin (RC03158)

Pathways
  Aflatoxin biosynthesis (map00254)
  Metabolic pathways (map01100)
  Biosynthesis of secondary metabolites (map01110)

Modules
  Aflatoxin biosynthesis, malonyl-CoA => aflatoxin B1 (M00937)

Orthologs
  averufin monooxygenase (STCB, CYP62A1, K24440)

Comment
  averufin monooxygenase
